NEFM (neurofilament, medium polypeptide)
Signalling relations curated in SPIKE. Organism: Homo sapiens.

- Upstream: ATM regulates (effect not stated) NEFM by phosphorylation. Shelly
- Interacts with: TNIK (Y2H) [PMID 17145710]